EC 2.5.1.6: methionine adenosyltransferase (BRENDA) (part 3 of 6)
Reaction: ATP + L-methionine + H2O = phosphate + diphosphate + S-adenosyl-L-methionine

Perez-Pertejo, Y.; Reguera, R.M.; Garcia-Estrada, C.; Balana-Fouce, R.; Ordonez, D. Mutational analysis of methionine adenosyltransferase from Leishmania donovani (2004), Eur. J. Biochem., 271, 2791-2798.
Organisms: Leishmania donovani
Protein: metk (Q9U6Q8)
Substrates and products: ATP + L-methionine + H2O -> phosphate + diphosphate + S-adenosyl-L-methionine
KM: 0.03 mM for L-methionine (mutant D249N, pH 8.0); 0.036 mM for L-methionine (mutant D166N, pH 8.0); 0.038 mM for L-methionine (mutant D19N, presence of 0.05 mM S-adenosyl methionine, pH 8.0); 0.04 mM for L-methionine (wild-type, pH 8.0); 0.041 mM for L-methionine (mutant K280A, pH 8.0); 0.045 mM for L-methionine (mutant D121N, presence of 0.05 mM S-adenosyl methionine, pH 8.0); 0.05 mM for L-methionine (mutant D249N, presence of 0.05 mM S-adenosyl methionine, pH 8.0); 0.074 mM for L-methionine (mutant K280A, presence of 0.05 mM S-adenosyl methionine, pH 8.0); 0.137 mM for L-methionine (mutant D282N, presence of 0.05 mM S-adenosyl methionine, pH 8.0); 0.137 mM for L-methionine (mutant H17N, presence of 0.05 mM S-adenosyl methionine, pH 8.0); 0.141 mM for L-methionine (mutant D282N, pH 8.0); 0.147 mM for L-methionine (mutant D166N, presence of 0.05 mM S-adenosyl methionine, pH 8.0); 0.17 mM for L-methionine (mutant K256A, pH 8.0); 0.17 mM for L-methionine (mutant K256A, presence of 0.05 mM S-adenosyl methionine, pH 8.0); 0.176 mM for L-methionine (mutant H17A, presence of 0.05 mM S-adenosyl methionine, pH 8.0); 0.287 mM for L-methionine (wild-type, presence of 0.05 mM S-adenosyl methionine, pH 8.0)
Specific activity: 66 µmol/min/mg (mutant D121N, presence of 0.05 mM S-adenosyl methionine, pH 8.0); 108 µmol/min/mg (mutant D166N, pH 8.0); 108 µmol/min/mg (mutant D19N, presence of 0.05 mM S-adenosyl methionine, pH 8.0); 108 µmol/min/mg (mutant D282N, pH 8.0); 138 µmol/min/mg (mutant D249N, pH 8.0); 210 µmol/min/mg (mutant H17A, presence of 0.05 mM S-adenosyl methionine, pH 8.0); 222 µmol/min/mg (wild-type, pH 8.0); 240 µmol/min/mg (mutant D282N, presence of 0.05 mM S-adenosyl methionine, pH 8.0); 252 µmol/min/mg (mutant K256A, pH 8.0); 252 µmol/min/mg (mutant K256A, presence of 0.05 mM S-adenosyl methionine, pH 8.0); 318 µmol/min/mg (mutant K280A, pH 8.0); 330 µmol/min/mg (mutant D249N, presence of 0.05 mM S-adenosyl methionine, pH 8.0); 720 µmol/min/mg (mutant K280A, presence of 0.05 mM S-adenosyl methionine, pH 8.0); 792 µmol/min/mg (mutant D166N, presence of 0.05 mM S-adenosyl methionine, pH 8.0); 960 µmol/min/mg (mutant H17N, presence of 0.05 mM S-adenosyl methionine, pH 8.0); 3000 µmol/min/mg (wild-type, presence of 0.05 mM S-adenosyl methionine, pH 8.0)
Variants: D121N (no basal enzymic activity, little activity in presence of S-adenosyl methionine); D166N (reduced enzymic activity, little activation by S-adenosyl methionine); D19N (no basal enzymic activity, little activity in presence of S-adenosyl methionine); D249N (reduced enzymic activity, little activation by S-adenosyl methionine); D277N (no enzymic activity); D282N (reduced enzymic activity, little activation by S-adenosyl methionine); F241A (no enzymic activity, but hydrolysis of triphosphate); H17A (no basal enzymic activity, little activity in presence of S-adenosyl methionine); H17N (no basal enzymic activity, little activity in presence of S-adenosyl methionine); K168A (no enzymic activity); K256A (no activation by S-adenosyl methionine); K276A (no enzymic activity); K280A (enhanced enzymic activity, little activation by S-adenosyl methionine); R255L (no enzymic activity)

Slapeta, J.; Stejskal, F.; Keithly, J.S. Characterization of S-adenosylmethionine synthetase in Cryptosporidium parvum (Apicomplexa) (2003), FEMS Microbiol. Lett., 225, 271-277.
Organisms: Cryptosporidium parvum
Substrates and products: ATP + L-methionine + H2O -> phosphate + diphosphate + S-adenosyl-L-methionine
Inhibitors (-): cycloleucine (competitive)
Ki: 3.6 mM for cycloleucine (pH 8.2, 37°C)
KM: 0.096 mM for L-methionine (pH 8.2, 37°C)
Specific activity: 4400 µmol/min/mg (pH 8.2, 37°C)
Subunits: x * 44800, calculated
Molecular weight: 44800 Da (x * 44800, calculated)
Names used: SAMS

Sanchez-Perez, G.F.; Gasset, M.; Calvete, J.J.; Pajares, M.A. Role of an intrasubunit disulfide in the association state of the cytosolic homo-oligomer methionine adenosyltransferase (2003), J. Biol. Chem., 278, 7285-7293.
Organisms: Rattus norvegicus
Protein: Mat1a (P13444) (recombinant enzyme, isoform MAT I, tetramer, and MAT III, dimer)
Substrates and products: ATP + L-methionine + H2O -> phosphate + diphosphate + S-adenosyl-L-methionine
KM: 0.222 mM for methionine (mutant C35S, presence of dithiothreitol); 0.246 mM for methionine (wild-type, presence of dithiothreitol); 0.449 mM for methionine (mutant C35S, presence of glutathione); 0.493 mM for ATP (mutant C35S, presence of dithiothreitol); 0.53 mM for ATP (wild-type, presence of glutathione); 0.588 mM for ATP (wild-type, presence of dithiothreitol); 0.756 mM for methionine (mutant C61S, presence of dithiothreitol); 0.778 mM for ATP (mutant C35S, presence of glutathione); 0.794 mM for methionine (mutant C61S, presence of glutathione); 1.12 mM for methionine (wild-type, presence of glutathione); 2.54 mM for ATP (mutant C61S, presence of glutathione); 3.25 mM for ATP (mutant C61S, presence of dithiothreitol)
Specific activity: 31500 µmol/min/mg (mutant C61S, presence of glutathione); 32700 µmol/min/mg (mutant C35S, presence of glutathione); 69070 µmol/min/mg (mutant C61S, presence of dithiothreitol); 94470 µmol/min/mg (mutant C35S, presence of dithiothreitol); 95800 µmol/min/mg (wild-type, presence of glutathione); 110000 µmol/min/mg (wild-type, presence of dithiothreitol)
Source tissue: liver
Variants: C35S (reduction in Vmax value); C61S (reduction in Vmax value)
Subunits: dimer (2 * 44300, analysis of association/dissociation between dimer and tetramer by gel filtration and MALDI-TOF MS); tetramer (4 * 44300, analysis of association/dissociation between dimer and tetramer by gel filtration and MALDI-TOF MS)
Molecular weight: 44300 Da (2 * 44300, analysis of association/dissociation between dimer and tetramer by gel filtration and MALDI-TOF MS); 44300 Da (4 * 44300, analysis of association/dissociation between dimer and tetramer by gel filtration and MALDI-TOF MS); 92700 Da (gel filtration); 194900 Da (gel filtration)

Kim, J.S.; Coon, S.L.; Blackshaw, S.; Cepko, C.L.; Moller, M.; Mukda, S.; Zhao, W.Q.; Charlton, C.G.; Klein, D.C. Methionine adenosyltransferase:adrenergic-cAMP mechanism regulates a daily rhythm in pineal expression (2005), J. Biol. Chem., 280, 677-684.
Organisms: Rattus norvegicus
Activators (+): forskolin (induction of enzyme in organ cell culture); isoproterenol (induction of enzyme in organ cell culture); norepinephrine (induction of enzyme in organ cell culture)
Source tissue: pineal gland (at night, 2.5fold increase of activity of isoform MAT II)

Gonzalez, B.; Pajares, M.A.; Hermoso, J.A.; Guillerm, D.; Guillerm, G.; Sanz-Aparicio, J. Crystal structures of methionine adenosyltransferase complexed with substrates and products reveal the methionine-ATP recognition and give insights into the catalytic mechanism (2003), J. Mol. Biol., 331, 407-416.
Organisms: Rattus norvegicus
Protein: Mat1a (P13444) (tetrameric form MAT I)
Reaction and mechanism: ATP + L-methionine + H2O = phosphate + diphosphate + S-adenosyl-L-methionine (mechanism, key role of K182 in the correct positioning of the substrates, and D135 in stabilizing the sulfonium group formed in the product)
Inhibitors (-): (2S,4S)-amino-4,5-epoxypentanoic acid
Crystal structure: in complex with inhibitor (2S,4S)-amino-4,5-epoxypentanoic acid

Khedkar, S.A.; Malde, A.K.; Coutinho, E.C. Comparative protein modeling of methionine S-adenosyltransferase (MAT) enzyme from Mycobacterium tuberculosis: a potential target for antituberculosis drug discovery (2005), J. Mol. Graph. Model., 23, 355-366.
Organisms: Mycobacterium tuberculosis
Subunits: More construction of homology model

Tabuchi, T.; Kawaguchi, Y.; Azuma, T.; Nanmori, T.; Yasuda, T. Similar regulation patterns of choline monooxygenase, phosphoethanolamine N-methyltransferase and S-adenosyl-L-methionine synthetase in leaves of the halophyte Atriplex nummularia L (2005), Plant Cell Physiol., 46, 505-513.
Organisms: Atriplex nummularia
Protein: SAMS3 (Q6F3F0), SAMS4 (Q6F3F1), SAMS2 (Q6F3F3), SAMS1 (Q7XZR1) (SAMS3 (Q6F3F0): isozyme SAMS3; a halophyte, isozyme SAMS3; SAMS4 (Q6F3F1): isozyme SAMS4; a halophyte, isozyme SAMS4; SAMS2 (Q6F3F3): isozyme SAMS2; a halophyte, isozyme SAMS2; SAMS1 (Q7XZR1): isozyme SAMS1; a halophyte, isozyme SAMS1)
Natural substrates and products: ATP + L-methionine + H2O -> phosphate + diphosphate + S-adenosyl-L-methionine (S-adenosyl-L-methionine is required for betaine synthesis and also for the synthesis of other compounds, especially lignin, transcript levels of the enzyme are co-regulated with those of phosphoethanolamine N-methyltransferase and choline monooxygenase to supply S-adenosyl-L-methionine for betaine synthesis in the leaves, overview, enzyme regulation pattern in plant tissues, overview)
Substrates and products: ATP + L-methionine + H2O -> phosphate + diphosphate + S-adenosyl-L-methionine
Cofactors: ATP
Metals and ions: Mg2+
Activators (+): salt stress induces the enzyme, differential effects on betaine and lignin biosynthesis, overview
Specific activity: 0.109 µmol/min/mg (purified recombinant His-tagged isozyme SAMS1)
Source tissue: leaf; isozyme expression pattern in plant tissues, overview; root; stem
Cloning: gene SAMS1, a housekeeping gene, DNA and amino acid sequence determination and analysis, expression analysis and regulation, overview, expression of soluble His-tagged isozyme SAMS1 in Escherichia coli strain M15; gene SAMS2, a housekeeping gene, DNA and amino acid sequence determination and analysis, expression analysis and regulation, overview; gene SAMS3, a housekeeping gene, DNA and amino acid sequence determination and analysis, expression analysis and regulation, overview; gene SAMS4, a housekeeping gene, DNA and amino acid sequence determination and analysis, expression analysis and regulation, overview
Purification: recombinant His-tagged isozyme SAMS1 from Escherichia coli strain M15
Names used: S-adenosyl-L-methionine synthetase; SAM synthetase; SAMS

Sanchez-Aguayo, I.; Rodriguez-Galan, J.M.; Garcia, R.; Torreblanca, J.; Pardo, J.M. Salt stress enhances xylem development and expression of S-adenosyl-L-methionine synthase in lignifying tissues of tomato plants (2004), Planta, 220, 278-285.
Organisms: Solanum lycopersicum
Protein: induction by salinity stress
Source tissue: expression in all cell types and plant organs, with preferential accumulation in lignified tissues; root (greatest abundance)

Wang, Y.; Wang, Y.; Chu, J.; Zhuang, Y.; Zhang, L.; Zhang, S. Improved production of erythromycin A by expression of a heterologous gene encoding S-adenosylmethionine synthetase (2007), Appl. Microbiol. Biotechnol., 75, 837-842.
Organisms: Streptomyces spectabilis
Natural substrates and products: ATP + L-methionine + H2O -> phosphate + diphosphate + S-adenosyl-L-methionine
Cofactors: ATP
Metals and ions: Mg2+
Variants: improved production of erythromycin A by expression of MAT in Saccharopolyspora erythraea E1
Cloning: chromosomal integration and expression in Saccharopolyspora erythraea strain E2 resulting in the overexpressing strain E1, subcloning in Escherichia coli strains ET12567 and DH5alpha
Application: synthesis (improved production of erythromycin A by expression of a heterologous gene encoding S-adenosylmethionine synthetase in Saccharopolyspora erythraea)
Names used: MAT; S-adenosylmethionine synthetase

Perez-Pertejo, Y.; Reguera, R.M.; Ordonez, D.; Balana-Fouce, R. Characterization of a methionine adenosyltransferase over-expressing strain in the trypanosomatid Leishmania donovani (2006), Biochim. Biophys. Acta, 1760, 10-19.
Organisms: Leishmania donovani
Natural substrates and products: ATP + L-methionine + H2O -> phosphate + diphosphate + S-adenosyl-L-methionine (a post-translational mechanism is involved in MAT regulation, the enzyme is down-regulated in pathological processes such as liver cirrhosis, overview)
Substrates and products: ATP + L-methionine + H2O -> phosphate + diphosphate + S-adenosyl-L-methionine
Cofactors: ATP
Metals and ions: Mg2+
pH optimum: 8 (assay at)
Cloning: gene MAT-2, stable expression in Leishmania donovani promastigotes, phenotypic effects, overview
Names used: MAT

Yoon, G.; Ko, K.; Kang, H.; Suh, J.; Kim, Y.; Ryu, Y. Characterization of S-adenosylmethionine synthetase from Streptomyces avermitilis NRRL8165 and its effect on antibiotic production (2006), Enzyme Microb. Technol., 39, 466-473.
Organisms: Streptomyces avermitilis, Streptomyces avermitilis NRRL 8165
Protein: Q3HW35 (gene SAM-s) [Streptomyces avermitilis, Streptomyces avermitilis NRRL 8165]
Natural substrates and products: ATP + L-methionine + H2O -> phosphate + diphosphate + S-adenosyl-L-methionine [Streptomyces avermitilis, Streptomyces avermitilis NRRL 8165]
Cofactors: ATP (the binding site contains the conserved nanopeptide 276GGGAFSGKD284 for the P-loop) [Streptomyces avermitilis]
Metals and ions: K+ (bound by G49) [Streptomyces avermitilis]; Mg2+ (the enzyme requires Mn2+ or Mg2+, which are equally active, bound by D17 and D289) [Streptomyces avermitilis]; Mn2+ (the enzyme requires Mn2+ or Mg2+, which are equally active) [Streptomyces avermitilis]; Ag+, Ca2+, Fe2+, and Cu2+ cannot substitue for Mg2+ or Mn2+ [Streptomyces avermitilis]; Zn2+ (66% of the activity with Mg2+ or Mn2+) [Streptomyces avermitilis]
KM: 0.11 mM for L-methionine (pH 8.0, 37°C) [Streptomyces avermitilis]; 0.34 mM for ATP (pH 8.0, 37°C) [Streptomyces avermitilis]
Source tissue: mycelium [Streptomyces avermitilis]
Subunits: x * 43500, recombinant enzyme, SDS-PAGE [Streptomyces avermitilis]; the enzyme contains conserved sequence motifs of SAM-s proteins, such as nanopeptide 276GGGAFSGKD284 for the P-loop for ATP binding site and metal binding site with 17D and 289D for Mg2+ and 49G for K+ [Streptomyces avermitilis]
Molecular weight: 43500 Da (x * 43500, recombinant enzyme, SDS-PAGE) [Streptomyces avermitilis]
pH optimum: 8 [Streptomyces avermitilis]
pH range: 5-10 [Streptomyces avermitilis]
Temperature optimum: 35 °C [Streptomyces avermitilis]
Temperature range: 20-50 °C [Streptomyces avermitilis]
pI: 4.82 (sequence calculation) [Streptomyces avermitilis]
Cloning: gene SAM-s, DNA and amino acid sequence determination and analysis, a putative purine-rich ribosomal binding site is located 3 bp upstream of the GTG start codon, potential -35 and -10 consensus promoter sequences, expression of His-tagged enzyme in Escherichia coli strain XL-1 Blue, overexpression in Streptomyces avermitilis leads to 2fold increased synthesis of the antibiotic avermectin, overexpression in Streptomyces peucetius leads to 3.5fold increased synthesis of the antibiotic doxorubicin [Streptomyces avermitilis]
Purification: recombinant His-tagged enzyme from Escherichia coli strain XL-1 Blue by nickel affiniy chromatography [Streptomyces avermitilis]
Names used: S-adenosylmethionine synthetase [Streptomyces avermitilis]

Hu, X.; Chu, J.; Zhang, S.; Zhuang, Y.; Wang, Y.; Zhu, S.; Zhu, Z.; Yuan, Z. A novel feeding strategy during the production phase for enhancing the enzymatic synthesis of S-adenosyl-L-methionine by methylotrophic Pichia pastoris (2007), Enzyme Microb. Technol., 40, 669-674.
Organisms: Komagataella pastoris, Komagataella pastoris GS115
Natural substrates and products: ATP + L-methionine + H2O -> phosphate + diphosphate + S-adenosyl-L-methionine [Komagataella pastoris, Komagataella pastoris GS115]
Substrates and products: ATP + L-methionine + H2O -> phosphate + diphosphate + S-adenosyl-L-methionine [Komagataella pastoris, Komagataella pastoris GS115]
Cofactors: ATP [Komagataella pastoris]
Metals and ions: Mg2+ [Komagataella pastoris]
Activators (+): methanol induces enzyme expression and S-adenosyl-L-methionine production, while glycerol does not [Komagataella pastoris]
Source tissue: development of a feeding strategy during the production phase for enhancing the enzymatic synthesis of S-adenosyl-L-methionine, overview [Komagataella pastoris]
Temperature optimum: 37 assay at [Komagataella pastoris]
Names used: MAT [Komagataella pastoris]
pH Optimum: 7.4 assay at [Komagataella pastoris]

Panayiotidis, M.I.; Stabler, S.P.; Ahmad, A.; Pappa, A.; Legros, L.H.; Hernandez-Saavedra, D.; Schneider, B.K.; Allen, R.H.; Vasiliou, V.; McCord, J.M.; Kotb, M.; White, C.W. Activation of a novel isoform of methionine adenosyl transferase 2A and increased S-adenosylmethionine turnover in lung epithelial cells exposed to hyperoxia (2006), Free Radic. Biol. Med., 40, 348-358.
Organisms: Homo sapiens
Protein: MAT2A (P31153) (lung epithelial isoform and Jurkat cell isozyme of MAT 2A)
Natural substrates and products: ATP + L-methionine + H2O -> phosphate + diphosphate + S-adenosyl-L-methionine (rate-limiting enzyme of the S-adenosyl-L-methionine synthesis pathway, cell methionine and S-adenosylmethionine contents increase in response to hyperoxia in SAE and A549 cells, overview); transmethylation and transsulfuration pathways, overview
Substrates and products: ATP + L-methionine + H2O -> phosphate + diphosphate + S-adenosyl-L-methionine
Cofactors: ATP
Metals and ions: K+; Mg2+
Activators (+): cell methionine and S-adenosylmethionine contents increase in response to hyperoxia in SAE and A549 cells, enzyme activity increases by 2fold within 5 days, S-adenosylmethionine content by 5fold, overview
Source tissue: A-549 cell; epithelial cell (lung epithelial isoform of MAT 2A); JURKAT cell (Jurkat cell isoform of MAT 2A); lung (lung epithelial isoform of MAT 2A, epithelial-like and primary small airway epithelial, SAE, cells)
pH optimum: 7.4 (assay at)
Cloning: cloning and sequencing of the MAT 2A cDNA from lung epithelial cells reveals one silent nucleotide substitution compared to that expressed in Jurkat cells
Names used: MAT; methionine adenosyl transferase 2A

Driskell, L.O.; Tucker, A.M.; Winkler, H.H.; Wood, D.O. Rickettsial metK-encoded methionine adenosyltransferase expression in an Escherichia coli metK deletion strain (2005), J. Bacteriol., 187, 5719-5722.
Organisms: Escherichia coli, Rickettsia prowazekii, Rickettsia typhi
Protein: gene metK, strain BW25113 [Escherichia coli]; gene metK, fever group, Breinl and Madrid E strains [Rickettsia prowazekii]; gene metK, strain Wilmington of the typhus group rickettsiae [Rickettsia typhi]
Natural substrates and products: ATP + L-methionine + H2O -> phosphate + diphosphate + S-adenosyl-L-methionine [Escherichia coli, Rickettsia prowazekii]; ATP + L-methionine + H2O -> phosphate + diphosphate + S-adenosyl-L-methionine (typhus group rickettsiae have the capability of synthesizing as well as transporting SAM) [Rickettsia typhi]
Substrates and products: ATP + L-methionine + H2O -> phosphate + diphosphate + S-adenosyl-L-methionine [Rickettsia typhi]
Cofactors: ATP [Escherichia coli, Rickettsia prowazekii, Rickettsia typhi]
Metals and ions: Mg2+ [Escherichia coli, Rickettsia prowazekii, Rickettsia typhi]
Variants: construction of a metK deletion mutant strain MOB1490 from wild-type strain BW25113, complementation by wild-type gene metK, as well as by genes metK from Rickettsia prowazekii and Rickettsia typhi, overview [Escherichia coli]; mutations that affect the function of the metK gene products are a stop codon in the Madrid E strain and a 6-bp deletion in the Breinl strain, these typhus group genes, like the more degenerate spotted fever group orthologs, are in the process of gene degradation, overview [Rickettsia prowazekii]
Cloning: gene metK, DNA and amino acid sequence determination and analysis, expression in and complementation of an Escherichia coli metK deletion strain [Rickettsia prowazekii, Rickettsia typhi]; gene metK, expression in a metK deletion mutant Escherichia coli strain MOB1490 [Escherichia coli]
Names used: MAT [Escherichia coli, Rickettsia prowazekii, Rickettsia typhi]

McDaniel, B.A.; Grundy, F.J.; Kurlekar, V.P.; Tomsic, J.; Henkin, T.M. Identification of a mutation in the Bacillus subtilis S-adenosylmethionine synthetase gene that results in derepression of S-box gene expression (2006), J. Bacteriol., 188, 3674-3681.
Organisms: Bacillus subtilis
Protein: gene metK, strain ZB307Spc
Natural substrates and products: ATP + L-methionine + H2O -> phosphate + diphosphate + S-adenosyl-L-methionine; genes in the S-box family are regulated by binding of S-adenosylmethionine to the 5' region of the mRNA of the regulated gene, SAM binding promotes a rearrangement of the RNA structure that results in premature termination of transcription in vitro and repression of expression of the downstream coding sequence, the S-box RNA element therefore acts as a SAM-binding riboswitch in vitro
Cofactors: ATP
Metals and ions: Mg2+
Variants: a single mutant metK10 with one nucleotide substitution in the metK gene resulting in a 15fold decrease in SAM synthetase activity and a 4fold decrease in SAM concentration in vivo, the metK10 mutation specifically affects S-box gene expression, and the increase in expression under repressing conditions is dependent on the presence of a functional transcriptional antiterminator element, phenotype, overview
Names used: S-adenosylmethionine synthetase; SAM synthetase

Lindermayr, C.; Saalbach, G.; Bahnweg, G.; Durner, J. Differential inhibition of Arabidopsis methionine adenosyltransferases by protein S-nitrosylation (2006), J. Biol. Chem., 281, 4285-4291.
Organisms: Arabidopsis thaliana
Protein: isozymes MAT1, MAT2, and MAT3
Natural substrates and products: ATP + L-methionine + H2O -> phosphate + diphosphate + S-adenosyl-L-methionine; protein S-nitrosylation by NO represents a redox-based regulation mechanism playing a pivotal role in plants, MAT catalyzes the synthesis of the ethylene precursor S-adenosylmethionine and NO influences ethylene production in plants, the enzyme probably mediates the cross-talk between ethylene and NO signaling, overview
Cofactors: ATP
Metals and ions: K+; Mg2+
Inhibitors (-): nitrosoglutathione (reversibly inhibits the isozyme MAT1 via NO binding to Cys114, no inhibition of isozymes MAT2 and MAT3, molecular mechanism for S-nitrosylation of the enzyme)
pH optimum: 8 (assay at)
Temperature optimum: 35 °C (assay at)
Names used: MAT

Lu, S.C.; Martinez-Chantar, M.L.; Mato, J.M. Methionine adenosyltransferase and S-adenosylmethionine in alcoholic liver disease (2006), J. Gastroenterol. Hepatol., 21, S61-S64.
Organisms: Homo sapiens
Protein: genes MAT1A and MAT2A, isozymes MAT I-MAT III
Natural substrates and products: ATP + L-methionine + H2O -> phosphate + diphosphate + S-adenosyl-L-methionine (an essential enzyme that catalyzes the formation of the principal methyl donor S-adenosylmethionine, S-adenosyl-L-methionine is also a key metabolite that regulates hepatocyte growth, death and differentiation, molecular mechanism, overview, abnormalities in MAT and decreased S-adenosyl-L-methionine levels occur in humans with alcoholic liver disease, chronic hepatic S-adenosyl-L-methionine deficiency can result in the spontaneous development of steatohepatitis and hepatocellular carcinoma, overview, hepatic S-adenosyl-L-methionine biosynthesis and methionine metabolism, overview)
Substrates and products: ATP + L-methionine + H2O -> phosphate + diphosphate + S-adenosyl-L-methionine
Cofactors: ATP
Metals and ions: K+; Mg2+
Inhibitors (-): S-adenosyl-L-methionine (feedback inhibition of isozyme MAT II)
KM: different isoforms of MAT differ in kinetic and regulatory properties, overview
Source tissue: hepatocyte (in cultured hepatocytes MAT1A expression falls and MAT2A is induced when S-adenosyl-L-methionine level falls, which can be prevented by exogenous S-adenosyl-L-methionine); liver (expression of MAT1A, a marker for differentiated liver, MAT1A progressively replaces MAT2A, which is mainly expressed in fetal liver)
Subunits: dimer (genes MAT1A and MAT2A encode catalytic subunits alpha1 and alpha2, respectively, the subunits differentially build the isozymes together with a regulatory beta subunit, isozyme composition, overview)
Application: medicine (S-adenosyl-L-methionine is applied to patients with alcoholic liver disease)
Names used: MAT

Sakata, S.F.; Okumura, S.; Matsuda, K.; Horikawa, Y.; Maeda, M.; Kawasaki, K.; Chou, J.Y.; Tamaki, N. Effect of fasting on methionine adenosyltransferase expression and the methionine cycle in the mouse liver (2005), J. Nutr. Sci. Vitaminol., 51, 118-123.
Organisms: Mus musculus
Protein: isozymes MAT I-MAT III
Natural substrates and products: ATP + L-methionine + H2O -> phosphate + diphosphate + S-adenosyl-L-methionine (regulation of methionine metabolism, S-adenosyl-L-methionine metabolic pathway, overview)
Substrates and products: ATP + L-methionine + H2O -> phosphate + diphosphate + S-adenosyl-L-methionine
Cofactors: ATP
Metals and ions: K+; Mg2+
Activators (+): fasting for 10-16 h increases expression and activity of isozymes MAT I and MAT III, effects on methionine/S-adenosyl-L-methionine metabolism, overview
Source tissue: liver
pH optimum: 8.2 (assay at)
Temperature optimum: 37 °C (assay at)
Names used: MAT

Fuchs, R.T.; Grundy, F.J.; Henkin, T.M. The S(MK) box is a new SAM-binding RNA for translational regulation of SAM synthetase (2006), Nat. Struct. Mol. Biol., 13, 226-233.
Organisms: Enterococcus faecalis
Protein: gene metK
Natural substrates and products: ATP + L-methionine + H2O -> phosphate + diphosphate + S-adenosyl-L-methionine (the S(MK) box, a conserved RNA motif in the 5'-untranslated region of the metK gene, is a SAM-binding RNA responsible for translational regulation of the enzyme, it binds specifically to S-adenosyl-L-methionine in vitro and in vivo causing a structural RNA rearrangement that causes a sequestration of the Shine-Dalgarno sequence, structural mapping and mechanism, overview)
Cofactors: ATP
Metals and ions: K+; Mg2+
Variants: mutational analysis and structural mapping of the the S(MK) box, conserved RNA motif in the 5'-untranslated region of the metK gene, overview
Subunits: structural mapping of the the S(MK) box, conserved RNA motif in the 5'-untranslated region of the metK gene, overview
Cloning: gene metK, expression in Bacillus subtilis
Names used: SAM synthetase

Jesudhasan, P.R.; Woo, P.T. A S-adenosylmethionine synthetase gene from the pathogenic piscine hemoflagellate, Cryptobia salmositica (2007), Parasitol. Res., 100, 1401-1406.
Organisms: Cryptobia salmositica
Natural substrates and products: ATP + L-methionine + H2O; comment, then products: biosynthesis of the key compound in the trans-methylation reactions phosphate + diphosphate + S-adenosyl-L-methionine
Substrates and products: ATP + L-methionine + H2O -> phosphate + diphosphate + S-adenosyl-L-methionine; ATP + L-methionine + H2O biosynthesis of the key compound in the trans-methylation reactions; products: phosphate + diphosphate + S-adenosyl-L-methionine
Cofactors: ATP
Metals and ions: K+; Mg2+
Subunits: x * 37850, sequence calculation
Molecular weight: 37850 x * 37850, sequence calculation
Cloning: gene MAT, DNA and amino acid sequence determination and analysis, expression analysis
Names used: AdoMet synthetase; MAT; S-adenosylmethionine synthetase
Organism: Cryptobia salmositica Q6J2L0 a pathogenic piscine hemoflagellate, gene metK or MAT

Hacham, Y.; Song, L.; Schuster, G.; Amir, R. Lysine enhances methionine content by modulating the expression of S-adenosylmethionine synthase (2007), Plant J., 51, 850-861.
Organisms: Arabidopsis thaliana, Nicotiana tabacum
Natural substrates and products: ATP + L-methionine + H2O -> phosphate + diphosphate + S-adenosyl-L-methionine (aspartate family biosynthesis pathway and methionine metabolism, regulation, S-adenosyl-L-methionine activates threonine synthase expression and negatively regulates the transcript level of the cystathionine gamma-synthase, overview) [Arabidopsis thaliana]; ATP + L-methionine + H2O -> phosphate + diphosphate + S-adenosyl-L-methionine (aspartate family biosynthesis pathway and methionine metabolism,regulation, S-adenosyl-L.methionine activates threonine synthase expression and negatively regulates the transcript level of the cystathionine gamma-synthase, overview) [Nicotiana tabacum]
Substrates and products: ATP + L-methionine + H2O -> phosphate + diphosphate + S-adenosyl-L-methionine [Nicotiana tabacum, Arabidopsis thaliana]
Cofactors: ATP [Nicotiana tabacum, Arabidopsis thaliana]
Metals and ions: K+ [Nicotiana tabacum, Arabidopsis thaliana]; Mg2+ [Nicotiana tabacum, Arabidopsis thaliana]
Activators (+): lysine enhances methionine content by modulating the expression of S-adenosylmethionine synthase, overview [Arabidopsis thaliana]
Source tissue: leaf [Nicotiana tabacum]; seed [Nicotiana tabacum]
Variants: expression of dihydrodipicolinate synthase or co-expression of cystathionine gamma-synthase and dihydrodipicolinate synthase from Arabidopsis thaliana in tobacco leaves and seeds results in enhanced methionine levels, overview [Nicotiana tabacum]
Names used: S-adenosylmethionine synthase [Nicotiana tabacum, Arabidopsis thaliana]

Hote, P.T.; Sahoo, R.; Jani, T.S.; Ghare, S.S.; Chen, T.; Joshi-Barve, S.; McClain, C.J.; Barve, S.S. Ethanol inhibits methionine adenosyltransferase II activity and S-adenosylmethionine biosynthesis and enhances caspase-3-dependent cell death in T lymphocytes: relevance to alcohol-induced immunosuppression (2007), J. Nutr. Biochem., 19, 384-391.
Organisms: Homo sapiens
Protein: MAT2A (P31153)
Substrates and products: ATP + L-methionine + H2O -> phosphate + diphosphate + S-adenosyl-L-methionine
Cofactors: ATP
Inhibitors (-): cycloleucine (1-aminocyclopentane-1-carboxylic acid, specific MAT inhibitor); ethanol (25 mM ethanol substantially decreases the enzymatic activity of MAT II)
Source tissue: JURKAT cell; T-lymphocyte (T helper CD4+ lymphocyte)
Names used: MAT II; methionine adenosyltransferase II

Chen, H.; Chu, J.; Zhang, S.; Zhuang, Y.; Qian, J.; Wang, Y.; Hu, X. Intracellular expression of Vitreoscilla hemoglobin improves S-adenosylmethionine production in a recombinant Pichia pastoris (2007), Appl. Microbiol. Biotechnol., 74, 1205-1212.
Organisms: Streptomyces spectabilis
Protein: metK (Q9X4Q2)
Substrates and products: ATP + L-methionine + H2O -> phosphate + diphosphate + S-adenosyl-L-methionine
Cofactors: ATP
Inhibitors (-): methanol (2.4% methanol depresses methionine adenosyltransferase specific activity, this effect is not observed with 0.8% methanol)
Molecular weight: 42000 Da (SDS-PAGE)
Cloning: expressed in Pichia pastoris strain GS115
Names used: SMAT

Zhang, X.; Fen, M.; Shi, X.; Bai, L.; Zhou, P. Overexpression of yeast S-adenosylmethionine synthetase metK in Streptomyces actuosus leads to increased production of nosiheptide (2008), Appl. Microbiol. Biotechnol., 78, 991-995.
Organisms: Saccharomyces cerevisiae
Protein: SAM2 (P19358)
Substrates and products: ATP + L-methionine + H2O -> phosphate + diphosphate + S-adenosyl-L-methionine
Cofactors: ATP
Cloning: expressed in Streptomyces actuosus
Names used: S-adenosylmethionine synthetase 2; S-adenosylmethionine-L-synthetase; SAM-s

Kamarthapu, V.; Rao, K.V.; Srinivas, P.N.; Reddy, G.B.; Reddy, V.D. Structural and kinetic properties of Bacillus subtilis S-adenosylmethionine synthetase expressed in Escherichia coli (2008), Biochim. Biophys. Acta, 1784, 1949-1958.
Organisms: Bacillus subtilis
Protein: metK (P54419)
Substrates and products: ATP + L-methionine + H2O -> phosphate + diphosphate + S-adenosyl-L-methionine
Cofactors: ATP
Metals and ions: Ca2+ (0.02 mM stimulates activity); Co2+ (0.02 mM stimulates activity); K+ (0.2 mM stimulates activity); Mg2+ (required for activity); Ni2+ (0.02 mM stimulates activity); Zn2+ (0.02 mM stimulates activity)
KM: 0.26 mM for L-methionine (in 100 mM Tris-Cl pH 8.0, 20 mM MgCl2, at 37°C); 0.92 mM for ATP (in 100 mM Tris-Cl pH 8.0, 20 mM MgCl2, at 37°C)
Subunits: homotetramer (4 * 45000, dimer of dimer, gel filtration)
Molecular weight: 45000 Da (4 * 45000, dimer of dimer, gel filtration); 180000 Da (gel filtration)
pH optimum: 8
pH range: 6-10
Temperature optimum: 45 °C
Temperature range: 25-55 °C
Cloning: expressed in Escherichia coli BL21 (DE3) cells
Purification: Ni-NTA column chromatography
Names used: S-adenosylmethionine synthetase; SAM synthetase